Wnt/-catenin signaling pathway
Mitogen-activated protein kinases and Wnt/β-catenin signaling. Rama Kamesh Bikkavilli, et al. Commun Integr Biol. 2009 Jan-Feb;2(1):46-49. PMC2649302, F2

Wnt/-catenin signaling pathway. Wnts are secreted glycoproteins that bind to their cognate receptors, Frizzleds. Frizzleds belong to a family of heptahelical, G-protein-coupled receptors that bind specific Wnts and transduce the signal to downstream signalling pathways. Under basal conditions, cellular -catenin is phosphorylated by a Serine/Threonine kinase, Glycogen Synthase Kinase-3 (GSK3) in a complex along with Axin, adenomatous polyposis coli (APC) and other elements. The phosphorylated -catenin is constantly subjected to a proteasome-mediated degradation. Wnt-activated Frizzled (with its co-receptor low-density lipoprotein-related receptor protein-6 (LRP6)) activate the downstream signalling components including G-proteins, Go and Gq, and a phosphoprotein, Dishevelled. Dishevelleds, by an unclear mechanism, lead to reduced GSK3 kinase activity. Suppression of GSK3 activity leads to elevation of cytosolic and nuclear -catenin levels. Elevated nuclear -catenin levels activates the lymphoid-enhancer factor/T-cell factor (Lef/Tcf)-sensitive transcription, turning on the genes that are necessary for development. Note: for complete list of proteins involved in Wnt signalling, refer to the Wnt home page (http://www.stanford.edu/~rnusse/wntwindow.html).

Automatic matches of the figure's words to Homo sapiens gene names (unchecked): LRP6, GSK3B, CTNNB1, APC
